T-box(Pro) regulon
Bacillus clausii KSM-K16, RegPrecise 3

Biological process: Amino acid metabolism
Effector: Pro-tRNA
Regulator family: RF00230
Regulog: T-box(Pro) - Bacillales
Regulator type: RNA regulatory element
Size: 3 genes in 1 operons
Method: comparative genomics reconstruction; positions are relative to the first gene's start codon

Regulated operons:
Operon proB-proA-proI
  Element: CGGTGCAGTGATGAC... at -312 (score 81.2)
  proB (ABC1767): Glutamate 5-kinase (EC 2.7.2.11)
  proA (ABC1766): Gamma-glutamyl phosphate reductase (EC 1.2.1.41)
  proI (ABC1765): Pyrroline-5-carboxylate reductase (EC 1.5.1.2)
